Regulon: HrcA regulon
Species: Desulfovibrio vulgaris str. Miyazaki F
Database: RegPrecise 3
Biological process: Heat shock response
Effector: Heat shock
Regulator family: HrcA
Regulator locus tag: DvMF_1195
Regulog: HrcA - Desulfovibrionales
Regulator type: Transcription factor
Regulation mode: repressor
Size: 2 genes in 1 operons
Method: comparative genomics reconstruction; positions are relative to the first gene's start codon

Regulated operons:
Operon groS-groL
  Site: TTGGCACTCGCACCCCGCGAGTGCCAA at -72 (score 6.1)
  groS (DvMF_3063): Heat shock protein 60 family co-chaperone GroES
  groL (DvMF_3064): Heat shock protein 60 family chaperone GroEL
